Myo-inositol degradation into acetyl-CoA in Bacillus pumilus (strain SAFR-032)

Class: Polyol metabolism

Sub-pathway: acetyl-CoA from myo-inositol
Step 7 of 7: Malonate-semialdehyde dehydrogenase, gene iolA (BPUM_1749), UniProt A8FDV4, EC 1.2.1.27
  3-oxopropanoate + NAD(+) + CoA + H2O => hydrogencarbonate + acetyl-CoA + NADH + H(+) [RHEA:76615]
  2-methyl-3-oxopropanoate + NAD(+) + CoA + H2O => propanoyl-CoA + hydrogencarbonate + NADH + H(+) [RHEA:20804]
  Function: Catalyzes the oxidation of malonate semialdehyde (MSA) and methylmalonate semialdehyde (MMSA) into acetyl-CoA and propanoyl-CoA, respectively. Is involved in a myo-inositol catabolic pathway. Bicarbonate, and not CO2, is the end-product of the enzymatic reaction.
  Evidence for the pathway: by sequence model
